Relations of Homo sapiens D-tagatofuranose 1,6-bisphosphate(4-) in Recon X, through Pathway Commons
Pathway Commons derived these pairs by rule from the database's reactions. Any PMIDs belong to those reactions, and may not test the pair.

D-tagatofuranose 1,6-bisphosphate(4-) is produced from CTP(4-) [PMID 131802, 193556, 1810251, 2987258, 6091737]; D-tagatofuranose 6-phosphate(2-) [PMID 131802, 193556, 1810251, 2987258, 6091737]; ITP(3-) [PMID 131802, 1810251].
D-tagatofuranose 1,6-bisphosphate(4-) is used to produce CTP(4-) [PMID 131802, 193556, 1810251, 2987258, 6091737]; D-tagatofuranose 6-phosphate(2-) [PMID 131802, 193556, 1810251, 2987258, 6091737]; ITP(3-) [PMID 131802, 1810251].
D-tagatofuranose 1,6-bisphosphate(4-) reacts with CDP(3-) [PMID 131802, 193556, 1810251, 2987258, 6091737]; IDP(3-) [PMID 131802, 1810251].